IRX2 (iroquois homeobox 2)
Gallus gallus, PhosphoSitePlus regulatory sites

Protein type: DNA-binding; Transcription factor
UniProt: Q9PU52

Modified sites with a known effect (3):
- S46 phosphorylation: SSSGSAFsPYPGSAA | process: transcription, altered | PMID 15133517
- S65 phosphorylation: AAATGFTsPLQYSTD | process: transcription, altered | PMID 15133517
- S326 phosphorylation: AALGGRAsPGPPTPA | process: transcription, altered | PMID 15133517
